Sulfur Dioxide
Rattus norvegicus, Comparative Toxicogenomics Database, MeSH D013458

Sulfur Dioxide results in increased expression of protein:
- Ccl2, Cxcl1, Ifng, Il10, Il18, Il1b, Il2, Il6, Tgfb1 (PMID 27565714)
- Cdkn2a, Fos, Hras, Jun, Myc, Rb1, Tp53 (PMID 19408242)
- Abcc9, Kcnj11, Kcnj8, Kcnma1, Kcnmb1 (PMID 26112951)
- Edn1, Icam1, Nos2, Ptgs2 (PMID 20083630)
- Ptger2, Ptger4 (PMID 21873648)
- Kras (PMID 19434695)
- Nrf1 (PMID 22677886)

Sulfur Dioxide results in increased expression of mRNA:
- Abcc9, Kcnj11, Kcnj8, Kcnma1, Kcnmb1 (PMID 26112951)
- mt-Atp6, mt-Atp8, mt-Co1, Cox4i1, Tfam (PMID 22677886)
- Fos, Hras, Jun, Myc, Tp53 (PMID 19408242)
- Edn1, Icam1, Nos2, Ptgs2 (PMID 20083630)
- Casp3, Casp8, Casp9 (PMID 19621461)
- Kras (PMID 19434695)

Sulfur Dioxide results in decreased expression of mRNA:
- mt-Atp6, mt-Atp8, mt-Co1, mt-Co2, mt-Co3, Nrf1, Ppargc1a, Tfam (PMID 26980303)
- Arc, Gria1, Gria2, Grin1, Grin2a, Grin2b (PMID 25534910)
- Cacna1c, Cacna1d (PMID 26112951)
- Cdkn2a, Rb1 (PMID 19408242)
- Cyp1a1, Cyp1a2 (PMID 16023800)

Sulfur Dioxide results in decreased expression of protein:
- Nrf1, Ppargc1a, Tfam (PMID 26980303)
- Cacna1c, Cacna1d (PMID 26112951)
- Cdkn2a, Rb1 (PMID 19434695)
- Ccl20 (PMID 27565714)

Sulfur Dioxide results in increased activity of protein:
- Casp3, Casp9, Nos1, Nos2 (PMID 32153200)
- Sod1 (PMID 10871429)

Sulfur Dioxide affects the phosphorylation of protein:
- Akt1, Nos3, Pik3r1 (PMID 32153200)

Sulfur Dioxide results in decreased activity of protein:
- Cyp1a1, Cyp1a2 (PMID 16023800)
- Cat (PMID 10871429)

Sulfur Dioxide affects the expression of protein:
- Dlg4, Syp (PMID 25534910)

Sulfur Dioxide results in decreased expression of protein modified form:
- Camk2a (PMID 25534910)

Sulfur Dioxide results in increased cleavage of protein:
- Grin2b (PMID 21873648)

Sulfur Dioxide affects the expression of mRNA:
- Pik3r2 (PMID 32153200)

Interactions in context:
- Sulfur Dioxide promotes the reaction [Particulate Matter results in increased cleavage of and results in increased localization of APP protein] (PMID 28565962)
- Sulfur Dioxide inhibits the reaction [Trinitrobenzenesulfonic Acid results in increased expression of BECN1 protein] (PMID 30503585)
- Sulfur Dioxide inhibits the reaction [Trinitrobenzenesulfonic Acid results in increased expression of CAPN1 protein] (PMID 30503585)
- Sulfur Dioxide inhibits the reaction [Trinitrobenzenesulfonic Acid results in increased expression of CASP1 protein modified form] (PMID 30503585)
- Sulfur Dioxide inhibits the reaction [Trinitrobenzenesulfonic Acid results in increased cleavage of CASP12 protein] (PMID 30503585)
- Sulfur Dioxide inhibits the reaction [Trinitrobenzenesulfonic Acid results in increased expression of CASP3 protein modified form] (PMID 30503585)
- Sulfur Dioxide results in increased cleavage of and results in increased activity of CASP3 protein (PMID 21873648)
- Sulfur Dioxide results in increased expression of and results in increased activity of CASP3 protein (PMID 19621461)
- Sulfur Dioxide inhibits the reaction [Trinitrobenzenesulfonic Acid results in decreased expression of CASP8 protein modified form] (PMID 30503585)
- Sulfur Dioxide results in increased expression of and results in increased activity of CASP8 protein (PMID 19621461)
- Sulfur Dioxide inhibits the reaction [Trinitrobenzenesulfonic Acid results in increased expression of CASP9 protein modified form] (PMID 30503585)
- Sulfur Dioxide results in increased expression of and results in increased activity of CASP9 protein (PMID 19621461)
- Sulfur Dioxide inhibits the reaction [Trinitrobenzenesulfonic Acid results in decreased expression of CAT mRNA] (PMID 30503585)
- Sulfur Dioxide inhibits the reaction [Trinitrobenzenesulfonic Acid results in increased expression of CCL2 mRNA] (PMID 30503585)
- [Sulfur Dioxide co-treated with Benzo(a)pyrene] results in increased expression of CDKN2A mRNA (PMID 19408242)
- [Sulfur Dioxide co-treated with Benzo(a)pyrene] results in increased expression of CDKN2A protein (PMID 19408242)
- Sulfur Dioxide promotes the reaction [Benzo(a)pyrene results in decreased expression of CDKN2A mRNA] (PMID 20064080)
- Sulfur Dioxide promotes the reaction [Benzo(a)pyrene results in decreased expression of CDKN2A protein] (PMID 20064080)
- Sulfur Dioxide inhibits the reaction [Trinitrobenzenesulfonic Acid results in increased expression of CYCS protein] (PMID 30503585)
- [Sulfur Dioxide co-treated with Benzo(a)pyrene] results in increased expression of FOS mRNA (PMID 19408242)
- [Sulfur Dioxide co-treated with Benzo(a)pyrene] results in increased expression of FOS protein (PMID 19408242)
- Sulfur Dioxide inhibits the reaction [Trinitrobenzenesulfonic Acid results in decreased expression of GOT1 mRNA] (PMID 30503585)
- Sulfur Dioxide inhibits the reaction [Trinitrobenzenesulfonic Acid results in decreased expression of GOT2 mRNA] (PMID 30503585)
- N-(2-cyclohexyloxy-4-nitrophenyl)methanesulfonamide inhibits the reaction [Sulfur Dioxide results in increased cleavage of GRIN2B protein] (PMID 21873648)
- Sulfur Dioxide inhibits the reaction [Trinitrobenzenesulfonic Acid results in increased expression of HMOX1 protein] (PMID 30503585)
- [Sulfur Dioxide co-treated with Benzo(a)pyrene] results in increased expression of HRAS mRNA (PMID 19408242)
- [Sulfur Dioxide co-treated with Benzo(a)pyrene] results in increased expression of HRAS protein (PMID 19408242)
- Sulfur Dioxide promotes the reaction [Benzo(a)pyrene results in increased expression of HRAS mRNA] (PMID 20064080)
- Sulfur Dioxide promotes the reaction [Benzo(a)pyrene results in increased expression of HRAS protein] (PMID 20064080)
- Sulfur Dioxide inhibits the reaction [Trinitrobenzenesulfonic Acid results in increased expression of HSPA5 protein] (PMID 30503585)
- Sulfur Dioxide inhibits the reaction [Trinitrobenzenesulfonic Acid results in increased expression of ICAM1 mRNA] (PMID 30503585)
- Sulfur Dioxide inhibits the reaction [Trinitrobenzenesulfonic Acid results in increased expression of IL1B mRNA] (PMID 30503585)
- Sulfur Dioxide inhibits the reaction [Trinitrobenzenesulfonic Acid results in increased expression of IL1B protein] (PMID 30503585)
- [Sulfur Dioxide co-treated with Particulate Matter] results in increased expression of IL6 mRNA (PMID 28565962)
- [Sulfur Dioxide co-treated with Particulate Matter] results in increased expression of IL6 protein (PMID 28565962)
- Sulfur Dioxide inhibits the reaction [Trinitrobenzenesulfonic Acid results in increased expression of IL6 mRNA] (PMID 30503585)
- [Sulfur Dioxide co-treated with Benzo(a)pyrene] results in increased expression of JUN mRNA (PMID 19408242)
- [Sulfur Dioxide co-treated with Benzo(a)pyrene] results in increased expression of JUN protein (PMID 19408242)
- Sulfur Dioxide inhibits the reaction [Trinitrobenzenesulfonic Acid results in increased lipidation of MAP1LC3B protein] (PMID 30503585)
- Sulfur Dioxide inhibits the reaction [Trinitrobenzenesulfonic Acid results in increased expression of MPO protein] (PMID 30503585)
- [Sulfur Dioxide co-treated with Benzo(a)pyrene] results in increased expression of MYC mRNA (PMID 19408242)
- [Sulfur Dioxide co-treated with Benzo(a)pyrene] results in increased expression of MYC protein (PMID 19408242)
- Sulfur Dioxide promotes the reaction [Benzo(a)pyrene results in increased expression of MYC mRNA] (PMID 20064080)
- Sulfur Dioxide promotes the reaction [Benzo(a)pyrene results in increased expression of MYC protein] (PMID 20064080)
- Sulfur Dioxide inhibits the reaction [Trinitrobenzenesulfonic Acid results in increased expression of NOS2 mRNA] (PMID 30503585)
- N-(2-cyclohexyloxy-4-nitrophenyl)methanesulfonamide inhibits the reaction [Sulfur Dioxide results in increased expression of PTGER2 protein] (PMID 21873648)
- N-(2-cyclohexyloxy-4-nitrophenyl)methanesulfonamide inhibits the reaction [Sulfur Dioxide results in increased expression of PTGER4 protein] (PMID 21873648)
- N-(2-cyclohexyloxy-4-nitrophenyl)methanesulfonamide inhibits the reaction [Sulfur Dioxide results in increased expression of PTGS2 protein] (PMID 21873648)
- [Sulfur Dioxide co-treated with Benzo(a)pyrene] results in increased expression of RB1 mRNA (PMID 19408242)
- [Sulfur Dioxide co-treated with Benzo(a)pyrene] results in increased expression of RB1 protein (PMID 19408242)
- Sulfur Dioxide promotes the reaction [Benzo(a)pyrene results in decreased expression of RB1 mRNA] (PMID 20064080)
- Sulfur Dioxide promotes the reaction [Benzo(a)pyrene results in decreased expression of RB1 protein] (PMID 20064080)
- Sulfur Dioxide inhibits the reaction [Alloxan results in decreased activity of SOD1 protein] (PMID 10871429)
- [Sulfur Dioxide co-treated with Particulate Matter] results in decreased expression of TGFB1 mRNA (PMID 28565962)
- [Sulfur Dioxide co-treated with Particulate Matter] results in decreased expression of TGFB1 protein (PMID 28565962)
- [Sulfur Dioxide co-treated with Particulate Matter] results in increased expression of TNF mRNA (PMID 28565962)
- [Sulfur Dioxide co-treated with Particulate Matter] results in increased expression of TNF protein (PMID 28565962)
- Sulfur Dioxide inhibits the reaction [Trinitrobenzenesulfonic Acid results in increased expression of TNF mRNA] (PMID 30503585)
- Sulfur Dioxide inhibits the reaction [Trinitrobenzenesulfonic Acid results in increased expression of TNF protein] (PMID 30503585)
- [Sulfur Dioxide co-treated with Benzo(a)pyrene] results in increased expression of TP53 mRNA (PMID 19408242)
- [Sulfur Dioxide co-treated with Benzo(a)pyrene] results in increased expression of TP53 protein (PMID 19408242)
- Sulfur Dioxide inhibits the reaction [Trinitrobenzenesulfonic Acid results in increased phosphorylation of and results in increased activity of TP53 protein] (PMID 30503585)
- Sulfur Dioxide promotes the reaction [Benzo(a)pyrene results in increased expression of TP53 mRNA] (PMID 20064080)
- Sulfur Dioxide promotes the reaction [Benzo(a)pyrene results in increased expression of TP53 protein] (PMID 20064080)
- Sulfur Dioxide inhibits the reaction [Trinitrobenzenesulfonic Acid results in increased expression of VCAM1 mRNA] (PMID 30503585)

Effects on cell and tissue processes:
- [Alloxan co-treated with Sulfur Dioxide] results in increased cellular lipid catabolic process, in Brain (PMID 10871429)
- Sulfur Dioxide results in increased cellular lipid catabolic process, in Brain (PMID 10871429)
- Sulfur Dioxide results in increased cellular lipid catabolic process, in Retina (PMID 10871429)
- Sulfur Dioxide affects cGMP metabolic process, in Aorta (PMID 32153200)
- [Sulfur Dioxide affects cGMP metabolic process] which results in increased abundance of Cyclic GMP, in Aorta (PMID 32153200)
- Sulfur Dioxide results in decreased cristae formation, in Heart (PMID 26980303)
- Sulfur Dioxide results in increased eosinophil migration, in Lung, Bronchi (PMID 27565714)
- Sulfur Dioxide results in increased eosinophil migration, in Lung, Pulmonary Alveoli (PMID 27565714)
- Sulfur Dioxide inhibits the reaction [Trinitrobenzenesulfonic Acid results in decreased glutathione derivative biosynthetic process], in Colon (PMID 30503585)
- Sulfur Dioxide inhibits the reaction [Trinitrobenzenesulfonic Acid results in increased glutathione metabolic process], in Colon (PMID 30503585)
- Sulfur Dioxide inhibits the reaction [[Trinitrobenzenesulfonic Acid results in increased glutathione metabolic process] which results in decreased abundance of Glutathione], in Colon (PMID 30503585)
- [Alloxan co-treated with Sulfur Dioxide] results in decreased glutathione peroxidase activity, in Brain (PMID 10871429)
- Sulfur Dioxide results in decreased glutathione peroxidase activity, in Retina (PMID 10871429)
- Sulfur Dioxide results in decreased glutathione peroxidase activity, in Brain (PMID 10871429)
- Dexamethasone inhibits the reaction [Sulfur Dioxide results in increased leukocyte migration involved in inflammatory response], in Lung, Bronchi (PMID 27565714)
- Dexamethasone inhibits the reaction [Sulfur Dioxide results in increased leukocyte migration involved in inflammatory response], in Lung, Pulmonary Alveoli (PMID 27565714)
- Sulfur Dioxide results in increased leukocyte migration involved in inflammatory response, in Lung, Bronchi (PMID 27565714)
- Sulfur Dioxide results in increased leukocyte migration involved in inflammatory response, in Lung, Pulmonary Alveoli (PMID 27565714)
- Sulfur Dioxide results in increased macrophage migration, in Lung, Bronchi (PMID 27565714)
- Sulfur Dioxide results in increased macrophage migration, in Lung, Pulmonary Alveoli (PMID 27565714)
- Sulfur Dioxide inhibits the reaction [Trinitrobenzenesulfonic Acid results in increased negative regulation of organ growth], in Spleen (PMID 30503585)
- Sulfur Dioxide affects nitric oxide metabolic process, in Aorta (PMID 32153200)
- [Sulfur Dioxide affects nitric oxide metabolic process] which results in increased abundance of Nitric Oxide, in Aorta (PMID 32153200)
- Sulfur Dioxide results in increased nitric-oxide synthase activity, in Aorta (PMID 32153200)
- Sulfur Dioxide inhibits the reaction [Trinitrobenzenesulfonic Acid results in increased positive regulation of apoptotic process], in Colon (PMID 30503585)
- Sulfur Dioxide inhibits the reaction [Trinitrobenzenesulfonic Acid results in increased positive regulation of autophagy], in Colon (PMID 30503585)
- Sulfur Dioxide inhibits the reaction [Trinitrobenzenesulfonic Acid results in increased positive regulation of cellular extravasation], in Colon, Leukocytes (PMID 30503585)
- Sulfur Dioxide inhibits the reaction [Trinitrobenzenesulfonic Acid results in increased positive regulation of nitric oxide biosynthetic process], in Colon (PMID 30503585)
- Sulfur Dioxide inhibits the reaction [Trinitrobenzenesulfonic Acid results in increased positive regulation of protein import into nucleus], in Colon (PMID 30503585)
- Sulfur Dioxide inhibits the reaction [[Trinitrobenzenesulfonic Acid results in increased positive regulation of protein import into nucleus] which affects the localization of RELA protein modified form], in Colon (PMID 30503585)
- Sulfur Dioxide inhibits the reaction [Trinitrobenzenesulfonic Acid results in increased positive regulation of response to endoplasmic reticulum stress], in Colon (PMID 30503585)
- Sulfur Dioxide affects regulation of synapse organization, in Hippocampus, Neurons, Synapses (PMID 25534910)
- [Sulfur Dioxide affects response to oxidative stress] which results in increased abundance of Malondialdehyde, in Lung (PMID 35533050)
- [Hydroxamic Acids analog results in decreased sulfur compound biosynthetic process] which results in decreased chemical synthesis of Sulfur Dioxide, in Colon (PMID 30503585)
- Sulfur Dioxide inhibits the reaction [Trinitrobenzenesulfonic Acid results in decreased sulfur compound biosynthetic process], in Colon (PMID 30503585)
- Sulfur Dioxide inhibits the reaction [[Trinitrobenzenesulfonic Acid results in decreased sulfur compound biosynthetic process] which results in decreased chemical synthesis of Sulfur Dioxide], in Colon (PMID 30503585)
- [Trinitrobenzenesulfonic Acid results in decreased sulfur compound biosynthetic process] which results in decreased chemical synthesis of Sulfur Dioxide, in Colon (PMID 30503585)
- 2-(4-morpholinyl)-8-phenyl-4H-1-benzopyran-4-one inhibits the reaction [Sulfur Dioxide inhibits the reaction [Norepinephrine results in increased vasoconstriction]], in Aorta (PMID 32153200)
- NG-Nitroarginine Methyl Ester inhibits the reaction [Sulfur Dioxide inhibits the reaction [Norepinephrine results in increased vasoconstriction]], in Aorta (PMID 32153200)
- Sulfur Dioxide inhibits the reaction [Norepinephrine results in increased vasoconstriction], in Aorta (PMID 32153200)
